2-C-methyl-D-erythritol 4-phosphate cytidylyltransferase (gene ISPD, UniProt A1AEU1, HMDBP12210); also called 4-diphosphocytidyl-2C-methyl-D-erythritol synthase, MEP cytidylyltransferase, MCT

Organism: Escherichia coli APEC O1
EC: 2.7.7.60
Specific function: Catalyzes the formation of 4-diphosphocytidyl-2-C-methyl-D-erythritol from CTP and 2-C-methyl-D-erythritol 4-phosphate (MEP).
Domains: IspD (PF01128)

Associated metabolites
2-C-Methyl-D-erythritol

Pathways
Biosynthesis of secondary metabolites (map01110); isopentenyl diphosphate biosynthesis via DXP pathway; Terpenoid backbone biosynthesis (map00900)

Gene Ontology
Biological process: terpenoid biosynthetic process; isopentenyl diphosphate biosynthetic process, methylerythritol 4-phosphate pathway
Molecular function: 2-C-methyl-D-erythritol 4-phosphate cytidylyltransferase activity

References
PMID 17293413